SIT4, type 2A-related serine/threonine-protein phosphatase SIT4 (Saccharomyces cerevisiae S288c)
============================================================

Lipid-related gene in the LIPID MAPS Proteome Database (LMP006878). Gene ID 851513. UniProt P20604.

Synonyms: PPH1
EC Number: 3.1.3.16;
Catalytic Activity: [a protein]-serine/threonine phosphate + H(2)O = [a protein]-serine/threonine + phosphate.
Cofactor: Name=Mn(2+); Xref=ChEBI:CHEBI:29035; Evidence={ECO:0000250}; Note=Binds 2 manganese ions per subunit. {ECO:0000250};
Cofactor: Name=Mn(2+); Xref=ChEBI:CHEBI:29035; Evidence= ; Note=Binds 2 manganese ions per subunit. ;
Function: Involved in the dephosphorylation of the large subunit of RNA polymerase II. Is required in late G1 for normal G1 cyclin expression, bud initiation and expression of certain genes that are periodically expressed during late G1. Associates with the SAP proteins in a cell cycle-dependent manner.
Similarity: Belongs to the PPP phosphatase family. PP-6 (PP-V) subfamily
Similarity: Belongs to the PPP phosphatase family. PP-6 (PP-V) subfamily. {ECO:0000305}.
Subcellular Location: Cytoplasm.
Subunit: Inactivated in a complex with phosphatase methylesterase PPE1 (PP2Ai). Interacts with phosphatase 2A activator RRD1, which can reactivate PP2Ai by dissociating the catalytic subunit from the complex. Forms a ternary complex with RRD1-TAP42. {ECO:0000269 PubMed:12820961, ECO:0000269 PubMed:14551259, ECO:0000269 PubMed:15447631, ECO:0000269 PubMed:15689491}.
GO function: metal ion binding (IEA); protein serine/threonine phosphatase activity (IMP)
GO process: actin cytoskeleton organization (IMP); cellular response to oxidative stress (IMP); dephosphorylation (IMP); DNA repair (IMP); fungal-type cell wall organization (IMP); intracellular signal transduction (IMP); mitotic nuclear division (IEA); replicative cell aging (IMP); TOR signaling (IMP); tRNA wobble uridine modification (IMP); G1/S transition of mitotic cell cycle (IGI)
GO component: cytoplasm (IDA)
Domains: Calcineurin-like phosphoesterase domain, apaH type; Metallo-dependent phosphatase-like; Serine/threonine-specific protein phosphatase/bis(5-nucleosyl)-tetraphosphatase